# Heterotrimeric G protein complex (GNAS-L, GNB4, GNG4)

Organism: Homo sapiens
Source: CORUM
Cell line: Sf9 cells
Purification: coimmunoprecipitation
Reference: PMID 25733868

GNAS is alternatively spliced, the variant in this complex is GNAS-L.

Subunits (3):
- GNB4 (G protein subunit beta 4): Guanine nucleotide-binding protein subunit beta-4
- GNG4 (G protein subunit gamma 4): Guanine nucleotide-binding protein G(I)/G(S)/G(O) subunit gamma-4
- GNAS (GNAS complex locus): Guanine nucleotide-binding protein G(s) subunit alpha isoforms short

Synonyms: GNAS-L-GNB4-GNG4 complex; G protein alpha-beta-gamma trimer; G-protein alpha(s)-L-beta4-gamma4 complex
Functions: heterotrimeric G-protein complex; signal transduction; regulation of G protein-coupled receptor signaling pathway
